Gluconeogenesis in Mycobacterium tuberculosis (strain ATCC 25618 / H37Rv)

Class: Carbohydrate biosynthesis

Member: Fructose-1,6-bisphosphatase class 2, gene glpX (Rv1099c), UniProt P9WN21, EC 3.1.3.11
  beta-D-fructose 1,6-bisphosphate + H2O = beta-D-fructose 6-phosphate + phosphate [RHEA:11064] PMID:15470127, PMID:21451980
  Cofactors: Mn(2+), Mg(2+)
  Regulation: Is inhibited by Li(+) and by inorganic phosphate.
  Location: Cytoplasm
  Evidence for the pathway: curator inference (PMID:26258286)
Member: Acid phosphatase, gene gpm2 (Rv3214), UniProt Q6MWZ7, EC 3.1.3.2, 3.1.3.11
  a phosphate monoester + H2O = an alcohol + phosphate [RHEA:15017] PMID:16672613
  beta-D-fructose 1,6-bisphosphate + H2O = beta-D-fructose 6-phosphate + phosphate [RHEA:11064] PMID:26258286
  Regulation: In contrast to classical FBPases, is resistant to inhibition by lithium.
  Evidence for the pathway: curator inference (PMID:26258286)
Member: Phosphoenolpyruvate carboxykinase [GTP], gene pckG (Rv0211), UniProt P9WIH3, EC 4.1.1.32
  oxaloacetate + GTP = phosphoenolpyruvate + GDP + CO2 [RHEA:10388]
  Cofactors: Mn(2+)
  Location: Cytoplasm
  Function: Involved in the gluconeogenesis, in growth on fatty acids and is important for initiation of infection in the macrophages. Catalyzes the GTP-dependent conversion of oxaloacetate (OAA) to phosphoenolpyruvate (PEP), the rate-limiting step in the metabolic pathway that produces glucose from lactate and other precursors derived from the citric acid cycle.
  Evidence for the pathway: by sequence model
Member: Glucose-6-phosphate isomerase, gene pgi (Rv0946c), UniProt P9WN69, EC 5.3.1.9
  alpha-D-glucose 6-phosphate = beta-D-fructose 6-phosphate [RHEA:11816] PMID:16212940, PMID:17126561, PMID:20445242
  Regulation: Activity is decreased in the presence of the PGI inhibitor 6-phosphogluconate (PubMed:16212940, PubMed:17126561). Does not require mono- or divalent cations for activity (PubMed:16212940, PubMed:17126561).
  Location: Cytoplasm
  Evidence for the pathway: by sequence model
Member: L-serine dehydratase, gene sdaA (Rv0069c), UniProt P9WGT5, EC 4.3.1.17
  L-serine = pyruvate + NH4(+) [RHEA:19169]
  Cofactors: [4Fe-4S] cluster
Member: Triosephosphate isomerase, gene tpiA (Rv1438), UniProt P9WG43, EC 5.3.1.1
  D-glyceraldehyde 3-phosphate = dihydroxyacetone phosphate [RHEA:18585] PMID:16978361, PMID:22120738
  Location: Cytoplasm
  Function: Involved in the gluconeogenesis. Catalyzes stereospecifically the conversion of dihydroxyacetone phosphate (DHAP) to D-glyceraldehyde-3-phosphate (G3P).
  Evidence for the pathway: by sequence model
